Organism: Saccharomyces cerevisiae S288C

Components:
NAD(1-) (CHEBI:57540)
pyridoxal 5'-phosphate(2-) (CHEBI:597326)
CDC19 (Pyruvate kinase 1, UniProt P00549)
SAM1 (S-adenosylmethionine synthase 1, UniProt P10659)
SAM2 (S-adenosylmethionine synthase 2, UniProt P19358)
SHM2 (Serine hydroxymethyltransferase, cytosolic, UniProt P37291)
SER3 (D-3-phosphoglycerate dehydrogenase 1, UniProt P40054)
SER33 (D-3-phosphoglycerate dehydrogenase 2, UniProt P40510)
ACS2 (Acetyl-coenzyme A synthetase 2, UniProt P52910)

EC: 2.5.1.6, 1.1.1.95, 1.1.1.399, 2.1.2.1, 2.7.1.40, 6.2.1.1
Rhea reactions: RHEA:21080, RHEA:49612, RHEA:12641, RHEA:15481, RHEA:18157, RHEA:23176
Evidence: biological system reconstruction evidence based on inference from background scientific knowledge used in manual assertion (ECO:0005547)
References: PMID 26527276, PMID 34183849

Complex: SESAME metabolic enzyme complex
Complex Portal accession: CPX-9181

Multi-enzyme complex which regulates the crosstalk between Histone H3 (HHt1/HHT2, P61830) methylation and phosphorylation by sensing glycolysis and glucose-derived serine metabolism. This leads to auto-regulation of the expression of the PYK1 pyruvate kinase. Complex activity is stimulated by glycolysis and serine metabolism to repress gene expression and confer cell resistance to oxidative stress. In the presence of sufficient glucose, PYK1 is activated, and SET1 (P38827) is recruited at the promoter of PYK1 by active RNA polymerase II. PYK1 phosphorylates Thr-12 of histone H3 using phosphoenolpyruvate as a substrate, while serine biosynthetic enzymes in SESAME generate serine from 3-phosphoglyceric acid to stimulate this phosphorylation. The COMPASS complex (CPX-1039) then recruits SESAME to the PYK1 coding region, allowing COMPASS to utilize SAM synthesized by SESAME to methylate H3 Lys-5. This interaction with COMPASS promotes SESAME recruitment, which phosphorylates H3 Thr-12 at the gene body and suppresses PYK1 transcription. The acetyl-coenzyme A synthetase ACS2 is required for the regulation of telomere silencing and cellular senescence. SESAME interacts with the SAS histone acetyltransferase complex (CPX-777) to promote histone H4 (HHF1/ HHF2) Lys-17 acetylation and the occupancy of the transcription factor , BDF1 (P35817), at subtelomeric regions. This interaction maintains telomere silencing by antagonizing the spreading of SIR2 (P06700) histone deacetylase along the telomeres, which is enhanced by acetate.

Gene Ontology: phosphoglycerate dehydrogenase activity (GO:0004617); pyruvate kinase activity (GO:0004743); glycine hydroxymethyltransferase activity (GO:0004372); methionine adenosyltransferase activity (GO:0004478); catalytic complex (GO:1902494); epigenetic regulation of gene expression (GO:0040029); acetate-CoA ligase activity (GO:0003987); response to oxidative stress (GO:0006979)